# DISP2
Organism: Homo sapiens
Identifier: A7MBM2
Protein name: Protein dispatched homolog 2

Regulation collected from pathway and interaction resources:
- AR (Androgen receptor) regulates transcription of DISP2 [HTRIdb; PMID 20610535]

Intercellular roles and location: cell surface, transmembrane
SignaLink pathways: JAK/STAT; Receptor tyrosine kinase